Relations of Homo sapiens YIPF7 in Comparative Toxicogenomics Database, through Pathway Commons
Gene-to-gene relations here were derived automatically, often by joining two papers through a shared chemical. They need not mean that one gene acts on the other.

YIPF7 is affected by 4,4'-sulfonyldiphenol [PMID 31601247]; CGP 52608 [PMID 28238834]; S-(1,2-dichlorovinyl)-L-cysteine [PMID 35811015]; aflatoxin B1 [PMID 30157460]; cadmium atom [PMID 35301059]; fulvestrant [PMID 31601247]; lipopolysaccharide [PMID 35811015].
YIPF7 is in a complex with RORA.